EC 2.4.99.19: undecaprenyl-diphosphooligosaccharide--protein glycotransferase

Reaction catalysed:
- tritrans,heptacis-undecaprenyl diphosphooligosaccharide + [protein]-L-asparagine = tritrans,heptacis-undecaprenyl diphosphate + a glycoprotein with the oligosaccharide chain attached by N-beta-D-glycosyl linkage to protein L-asparagine
Comments:
- A bacterial enzyme that has been isolated from Campylobacter jejuni and Campylobacter lari.
- It forms a glycoprotein by the transfer of a glucosyl-N-acetylgalactosaminyl-N,N'-diacetylbacillosamine (GalNAc2(Glc)GalNAc3diNAcBac) polysaccharide and related oligosaccharides to the side-chain of an L-asparagine residue in the sequence -Asp/Glu-Xaa-Asn-Xaa'-Ser/Thr- (Xaa and Xaa' not Pro) in nascent polypeptide chains.
- Occurs on the external face of the plasma membrane.
- The polyprenol involved is normally tritrans,heptacis-undecaprenol but a decaprenol is used by some species.
Class: Transferases (EC 2.-.-.-) > Glycosyltransferases (EC 2.4.-.-) > Transferring other glycosyl groups (EC 2.4.99.-)
Cofactors recorded on its proteins: Mg(2+) (3), Mn(2+) (3)
Pathways recorded on its proteins:
- Protein modification; protein glycosylation (3)

Swiss-Prot proteins (3 in 3 organisms):
- Campylobacter jejuni (strain RM1221): pglB (Q5HTX9)
- Campylobacter jejuni subsp. jejuni serotype O:2 (strain ATCC 700819 / NCTC 11168): pglB (Q0P9C8)
- Campylobacter lari (strain RM2100 / D67 / ATCC BAA-1060): pglB (B9KDD4)
